Physostigmine
Equus caballus, Comparative Toxicogenomics Database, MeSH D010830

Effects on cell and tissue processes:
- Physostigmine results in decreased cholinesterase activity, in Plasma (PMID 32795450)
